Ferroleghemoglobin (cpd12160) in ModelSEED biochemistry

formula C36H36FeN4O2, charge 4, mass 0.0; SMILES C=CC1=C(C)C2=Cc3c(C=C)c(C)c4[n]3[Fe+2]35[n]6c(c(C)c(CCC(C)=O)c6=CC6=[N+]3C(=C4)C(C)=C6CCC(C)=O)=CC1=[N+]25; InChIKey FNPZWHLRABQYIF-PVPKHRJZSA-N

KEGG C02685; MetaCyc CPD-10495

Formed in:
- NADH + 2 Ferrileghemoglobin => NAD + H+ + 2 Ferroleghemoglobin (rxn05773, EC 1.6.2.6)
- NADPH + 2 Ferrileghemoglobin => NADP + H+ + 2 Ferroleghemoglobin (rxn05775, EC 1.6.2.6)
- 2 Ferrileghemoglobin + NADH-P-OR-NOP <=> H+ + 2 Ferroleghemoglobin + NAD-P-OR-NOP (rxn20028, EC 1.6.2.6)